MNXR186599: reaction in the MetaNetX namespace

Reaction: Pheophorbide a (MNXM1364549) = pyropheophorbide a (MNXM733061)
Not balanced or not checked.
Compounds:
- Pheophorbide a (MNXM1364549; seedM:cpd18004), C35H35N4O5, charge -1, SMILES CC=C1C(C)=C2/C=C3\N=C(C4=C(C(=O)OC)C(=O)C5=C4NC(=C5C)/C=C4\N=C(/C=C/1N2)C(C)=C4CC)[C@@H](CCC(=O)[O-])[C@@H]3C
- pyropheophorbide a (MNXM733061; chebi:58742), C33H33N4O3, charge -1, SMILES C=CC1=C(C)/C2=C/C3=N/C(=C4/CC(=O)C5=C4NC(=C5C)/C=C4\N=C(/C=C/1N2)C(C)=C4CC)[C@@H](CCC(=O)[O-])[C@@H]3C

The same reaction in each source database:
- ModelSEED rxn45947: Pheophorbide a = Pyropheophorbide a
